Transcriptome and proteome analysis of walnut (Juglans regia L.) fruit in response to infection by Colletotrichum gloeosporioides
Transcriptome and proteome analysis of walnut (Juglans regia L.) fruit in response to infection by Colletotrichum gloeosporioides. Hongcheng Fang, et al. BMC Plant Biol. 2021;21:249. PMC8166054, F4

Expression network analysis of DEGs in the plant − pathogen interaction pathway by KEGG analysis. CDPK, FLS2, EFR, and PR1 related to PAMP-triggered immunity were upregulated in F26 at 0 hpi and 24 hpi. RIN4, PBS1, RPS2, RPM1, and SGT1 related to effector-triggered immunity were also found to be upregulated at early time points in F26

Automatic matches of the figure's words to Homo sapiens gene names (unchecked): BAK1, RPS2, RPS5
